TGFB signaling in the tumor metabolic microenvironment and targeted therapies
TGF-β signaling in the tumor metabolic microenvironment and targeted therapies. Xueke Shi, et al. J Hematol Oncol. 2022;15:135. PMC9482317, F2

Canonical and non-canonical TGF-β signaling pathway. LLC are produced by various cell types, and TGF-β ligands can be activated and release from the LLC. TGF-β signaling initiates when the TGF-β ligands (TGF-β1,2,3) bind to TGF-βRII. Then, TGF-βRI is phosphorylated and activates various intracellular signaling cascades. These intracellular pathways of canonical SMAD2/3 pathway and non-canonical TGF-β pathways including MAP kinases (p38), Hippo, PI3K/AKT, and AMPK signaling can subsequently regulate metabolic activities. LLC: large latent complex

Text mining of the figure suggests these Homo sapiens genes: SMAD4, SMAD2, SMAD3, MTOR, SKP2
Text mining of the figure suggests these Mus musculus genes: Smad4, Smad2, Smad3, Smad7, Mtor, Skp2
